Organism: Homo sapiens

Regulation collected from pathway and interaction resources:
1. MTOR (Serine/threonine-protein kinase mTOR) acts on [this gene product] [ARN, BioGRID, HINT, HPRD, InnateDB, IntAct, KEGG, Lit-BM-17, PhosphoPoint, SPIKE, Wang; PMID 15268862, 15467718, 15718470, 15809305, 16603397, 16919458, 16962653, 17043309, 17277771, 17461779, 17545609, 17565979, 17599906, 17604271, 18030348, 18339839, 18411301, 18505677, 18566586, 18570873, 18614546, 18925875, 19114562, 19145465, 19446321, 21376236, 23953116, 20978191, 18566587, 19619545, 19875983, 21045808, 21343617, 22307628, 23263282, 24036451, 24375676, 27043084, 29567957, 33158864, 34519268, 35271311, 35926713, 16221682, 16183647, 17386266, 20427287, 21177249, 21321085, 22084251, 22285861, 22544753, 22990118, 23297343, 23872070, 25897075]
2. RPS6KB1 (Ribosomal protein S6 kinase beta-1) inhibits (majority of sources) or activates [this gene product] [ACSN, Lit-BM-17, PhosphoSite, REACH, RLIMS-P, SIGNOR, Sparser, Wang, dbPTM, iPTMnet; PMID 11108711, 12713446, 15905173, 16286006, 17052453, 17053147, 18423201, 19339977, 19720745, 20647036, 20832730, 21233202, 15809305, 25241761, 19995915, 20418915, 20501647, 20849387, 21269838, 21438886, 21487027, 21805467, 22010859, 22193713, 22196333, 22443084, 22484804, 23317821, 23544169, 23615631, 23639840, 23898460, 24856037, 25049885, 25242279, 25596749, 25610711, 25738366, 26356562, 26779402, 27197158, 28280521, 28315487, 28342808, 28700668, 31088250, 31277692, 32899613, 32899862, 33544134]
3. AKT1 (RAC-alpha serine/threonine-protein kinase) inhibits [this gene product] [ACSN, HINT, InnateDB, Lit-BM-17, PhosphoSite, iPTMnet; PMID 10722653, 10949026, 11274345, 11715018, 11756412, 11923280, 12408816, 15169778, 15808505, 16697215, 17052453, 17461779, 17680028, 18000759, 18372248, 18570873, 18636226, 18925875, 19143635, 19151919, 19568798, 19720745, 20027184, 20138985, 20214616, 20338997, 20398329, 20832730, 21157483, 21474067, 9812896, 15718470, 16603397, 18566587, 19402821, 21177249, 21343617, 22337773, 16919458, 17545609, 18411301, 18566586, 21339740, 22990118, 25241761]
4. GSK3B (Glycogen synthase kinase-3 beta) inhibits [this gene product] [HINT, PhosphoSite, REACH, SIGNOR, Sparser, iPTMnet; PMID 21343617, 25897075, 21981278, 25880554, 34250734]
5. RPS6KB2 (Ribosomal protein S6 kinase beta-2) acts on [this gene product] [ACSN, PhosphoSite, iPTMnet; PMID 12713446, 20647036, 20832730, 20932932, 21233202]
6. ILK (Scaffold protein ILK) acts on [this gene product] [InnateDB, IntAct, Lit-BM-17, REACH, Sparser; PMID 18327965, 18339839, 22310280]
7. PRKCA (Protein kinase C alpha type) acts on [this gene product] [ACSN; PMID 18851840, 20027184, 21474067]
8. SGK1 (Serine/threonine-protein kinase Sgk1) acts on [this gene product] [InnateDB, PhosphoSite, REACH, iPTMnet; PMID 18925875, 20849387]
9. GSK3A (Glycogen synthase kinase-3 alpha) inhibits [this gene product] [PhosphoSite, SIGNOR, iPTMnet; PMID 25897075]
10. TSC1 (Hamartin) activates [this gene product] [InnateDB, Wang; PMID 18411301]
11. TSC2 (Tuberin) activates [this gene product] [InnateDB, Wang; PMID 18411301]
12. AR (Androgen receptor) regulates transcription of [this gene product] [HTRIdb; PMID 20610535]
13. FOXP3 (Forkhead box protein P3) regulates transcription of [this gene product] [HTRIdb; PMID 20554955]
14. hsa-miR-218 targets the mRNA of [this gene product] [miRTarBase, ncRDeathDB; PMID 21795477, 23212916]
15. hsa-let-7c-5p targets the mRNA of [this gene product] [miRTarBase; PMID 25311506]
16. hsa-miR-142-3p targets the mRNA of [this gene product] [miRTarBase; PMID 31930050]
17. hsa-miR-152-3p targets the mRNA of [this gene product] [miRDeathDB; PMID 21868754]
18. hsa-miR-155* targets the mRNA of [this gene product] [ncRDeathDB; PMID 24262949]
19. hsa-miR-155-5p targets the mRNA of [this gene product] [ncRDeathDB; PMID 24262949]
20. hsa-miR-16 targets the mRNA of [this gene product] [miRTarBase; PMID 25311506]
21. hsa-miR-218-1-3p targets the mRNA of [this gene product] [ncRDeathDB; PMID 21795477]
22. hsa-miR-218-2-3p targets the mRNA of [this gene product] [ncRDeathDB; PMID 21795477]
23. hsa-miR-3188 targets the mRNA of [this gene product] [miRTarBase; PMID 34848471]
24. Phosphorylation at Thr1135 by RPS6KB1 [PhosphoSite, REACH, RLIMS-P, SIGNOR, Sparser, dbPTM; PMID 19720745, 19995915, 20418915, 20501647, 20832730, 20849387, 21269838, 21438886, 21487027, 21805467, 22010859, 22193713, 22196333, 22443084, 22484804, 23317821, 23544169, 23615631, 23639840, 23898460, 24856037, 25049885, 25242279, 25596749, 25610711, 25738366, 26356562, 26779402, 27197158, 28280521, 28315487, 28342808, 28700668, 31088250, 31277692, 32899613, 32899862, 33544134]; SGK1 [PhosphoSite, REACH; PMID 20849387]; RPS6KB2 [PhosphoSite]; AKT1 [PhosphoSite]
25. Phosphorylation at Ser1235 by GSK3B [PhosphoSite, REACH, Sparser; PMID 21343617, 21981278, 25880554, 34250734]
26. Phosphorylation at Thr1695 by GSK3B [PhosphoSite, SIGNOR; PMID 25897075]; GSK3A [PhosphoSite, SIGNOR; PMID 25897075]
27. Binding partners, no direction known: MAPKAP1 [HINT, InnateDB, KEGG, Lit-BM-17, Wang; PMID 17461779, 18505677, 18566587, 19875983, 21045808, 21343617, 21376236, 29567957, 33158864, 34519268, 35271311, 35926713, 16919458, 16962653, 17599906, 18030348, 18566586, 18614546, 18925875, 17043309, 18570873, 20832730, 21177249, 22084251]; MLST8 [HINT, InnateDB, Lit-BM-17, Wang; PMID 17461779, 18505677, 21376236, 16919458, 17599906, 18030348, 18925875, 17565979, 22084251]; PREX1 [HINT, IntAct; PMID 17565979, 21339740]; PRR5 [InnateDB, KEGG, Wang; PMID 17461779, 17599906, 18925875]; PRR5L [HINT, InnateDB, Lit-BM-17; PMID 17461779, 18505677, 18030348, 21964062]; TUBB [HINT, InnateDB; PMID 17461779, 33961781]; YWHAE [HINT, IntAct; PMID 19935711, 35271311]; YWHAZ [HINT, IntAct; PMID 19720745, 33961781, 35271311]

Intercellular roles and location: intracellular, plasma membrane
NetPath pathways: Epidermal growth factor receptor (EGFR); Ghrelin; Kit Receptor; Oncostatin-M (OSM)

Target: RICTOR
Identifier: Q6R327
Protein name: Rapamycin-insensitive companion of mTOR